slc2a6 (ZFIN:ZDB-GENE-081104-301)
GO-CAM causal activity model. Organism: Danio rerio.

Annotated activities:
- slc2a6 has D-glucose transmembrane transporter activity [direct assay: PMID 21123760]